Kinetic measurements of one enzymatic reaction
Pectobacterium atrosepticum: L-erythrulose 1-kinase (EC 2.7.1.209), lerK (Q6D8V6). Source: Functional assignment of multiple catabolic pathways for D-apiose (PMID 29867142).
  forward direction; rate law Michaelis-Menten; recombinant; 25 °C; kcat/Km(L-Erythrulose) 3.9e+05 M^-1 s^-1, Km(L-Erythrulose) 7e-06 ± 1e-06 M, concentration(ATP) 0.0025 M, kcat 2.76 ± 0.1 s^-1

Reaction: ATP + L-Erythrulose <-> ADP + L-Erythrulose 1-phosphate (SABIO-RK)